Chaperone Mediated Autophagy

Organism: Homo sapiens
Source: Reactome R-HSA-9613829; GO: chaperone-mediated autophagy (GO:0061684)

In contrary to the vesicle-mediated macroautophagy, the chaperone mediated mechanism of autophagy selectively targets individual proteins to the lysosome for degradation. Chaperones bind intracellular proteins based on recognition motifs and transports them from the cytosol to the lysosomal membrane. Subsequently, the protein is translocated into the lumen for digestion (Cuervo A M et al. 2014, Kaushik S et al. 2018).
Evidence (PubMed): 24281265

Parent pathway: Autophagy

Steps in order:

Reaction 1: EEF1A1 dissociates from p-GFAP
Equation: p-GFAP:EEF1A1 => p-GFAP + EEF1A1
Location: lysosomal membrane
Intracellular proteins are targeted for proteolytic degradation in lysosome with the aid of chaperones. Heat shock cognate 71 kDa protein (HSPA8) transports substrates from the cytosol to the lysosomal membrane where it binds to Lysosome-associated membrane glycoprotein 2 (LAMP2a). Subsequently, LAMP2a forms a multimeric complex stabilized with the aid of HSP90 and glial fibrillary acidic protein (GFAP). This multimer allows the transfer of substrate into the lumen. The stability of this complex is regulated by the dynamics of GFAP and elongation factor 1α (EEF1A1). During autophagy, a phosphorylated version of GFAP remains bound to EEF1A1. When GTP becomes available, EEF1A1 dissociates from GFAP (Bandyopadhyay U et al. 2010). Experiments confirming this binding were performed in rats.
Where:
  p-GFAP:EEF1A1 = complex of p-GFAP, EEF1A1
  p-GFAP: with phosphorylated residue
Evidence (PubMed): 20797626
Next: step 18, step 2, step 3

Reaction 2: p-GFAP binds EEF1A1
Equation: p-GFAP + EEF1A1 => p-GFAP:EEF1A1
Location: lysosomal membrane
Intracellular proteins are targeted for proteolytic degradation in lysosome with the aid of chaperones. Heat shock cognate 71 kDa protein (HSPA8) transports substrates from the cytosol to the lysosomal membrane where it binds to Lysosome-associated membrane glycoprotein 2 (LAMP2a). Subsequently, LAMP2a forms a multimeric complex stabilized with the aid of HSP90 and glial fibrillary acidic protein (GFAP). This multimer allows the transfer of substrate into the lumen. The stability of this complex is regulated by the dynamics of GFAP and elongation factor 1α (EEF1A1). During autophagy, a phosphorylated version of GFAP remains bound to EEF1A1 (Bandyopadhyay U et al. 2010, Arias E et al. 2015). Experiments confirming this binding were performed in rats.
Evidence (PubMed): 20797626, 26118642
Next: step 1

Reaction 3: pGFAP binds GFAP in LAMP2a multimer
Equation: LAMP2a multimer complex:GFAP + p-GFAP => p-GFAP:GFAP:LAMP2a multimer
Location: lysosomal membrane
Intracellular proteins are targeted for proteolytic degradation in lysosome with the aid of chaperones. Heat shock cognate 71 kDa protein (HSPA8) transports substrates from the cytosol to the lysosomal membrane where it binds to Lysosome-associated membrane glycoprotein 2 (LAMP2a). Subsequently, LAMP2a forms a multimeric complex stabilized with the aid of HSP90 and glial fibrillary acidic protein (GFAP). This multimer allows the transfer of substrate into the lumen. The stability of this complex is regulated by the dynamics of GFAP and elongation factor 1α (EEF1A1). During autophagy, a phosphorylated version of GFAP remains bound to EEF1A1. When GTP becomes available, EEF1A1 dissociates from GFAP and binds with GTP in the cytosol. Subsequently, EEF1A1 is translocated from lysosomal membrane to cytosol. This makes p-GFAP available to bind with GFAP in the LAMP2a multimer complex (Bandyopadhyay U et al. 2010). Experiments confirming this binding were performed in rats.
Where:
  LAMP2a multimer complex:GFAP = complex of LAMP2a multimer complex, GFAP
  p-GFAP:GFAP:LAMP2a multimer = complex of LAMP2a multimer complex:GFAP, p-GFAP
Evidence (PubMed): 20797626
Next: step 4

Reaction 4: p-GFAP:GFAP dissociates from LAMP2a multimer
Equation: p-GFAP:GFAP:LAMP2a multimer [lysosomal membrane] => p-GFAP:GFAP [lysosomal membrane] + LAMP2a multimer complex [lysosomal lumen]
Intracellular proteins are targeted for proteolytic degradation in lysosome with the aid of chaperones. Heat shock cognate 71 kDa protein (HSPA8) transports substrates from the cytosol to the lysosomal membrane where it binds to Lysosome-associated membrane glycoprotein 2 (LAMP2a). Subsequently, LAMP2a forms a multimeric complex and transfers the substrate into the lumen. The stability of this complex is regulated by the dynamics of glial fibrillary acidic protein (GFAP) and elongation factor 1α (EEF1A1). During autophagy, a phosphorylated version of GFAP remains bound to EEF1A1. When GTP becomes available, EEF1A1 dissociates from GFAP and binds with GTP in the cytosol. This makes p-GFAP available to bind with GFAP in the LAMP2a multimer complex. Consequently, p-GFAP sequesters GFAP from LAMP2a multimer (Bandyopadhyay U et al. 2010). Experiments confirming this event were performed in rats.
Where:
  p-GFAP:GFAP = complex of p-GFAP, GFAP
Evidence (PubMed): 20797626
Next: step 5

Reaction 5: HSPA8 binds LAMP2a multimers
Equation: LAMP2a multimer complex [lysosomal lumen] + HSPA8(2-646) [cytosol] => HSPA8:LAMP2a multimers [cytosol]
Intracellular proteins are targeted for proteolytic degradation in lysosome with the aid of chaperones. Heat shock cognate 71 kDa protein (HSPA8) transports substrates from the cytosol to the lysosomal membrane where it binds to Lysosome-associated membrane glycoprotein 2 (LAMP2a). Subsequently, LAMP2a forms a multimeric complex and transfers the substrate into the lumen. The stability of this complex is regulated by the dynamics of HSPA8. Cytosolic HSPA8 binds with LAMP2a multimers in the lysosomal membrane and triggers their disassembly. Interestingly, substrate bound HSPA8 do not have this effect on LAMP2a (Bandyopadhyay U et al. 2008). Experiments confirming this event were performed in rats.
Evidence (PubMed): 18644871
Next: step 6

Reaction 6: HSPA8:LAMP2a multimers depolymerizes to monomers
Equation: HSPA8:LAMP2a multimers [cytosol] => HSPA8:LAMP2a multimers [lysosomal membrane]
Intracellular proteins are targeted for proteolytic degradation in lysosome with the aid of chaperones. Heat shock cognate 71 kDa protein (HSPA8) transports substrates from the cytosol to the lysosomal membrane where it binds to Lysosome-associated membrane glycoprotein 2 (LAMP2a). Subsequently, LAMP2a forms a multimeric complex and transfers the substrate into the lumen. The stability of this complex is regulated by the dynamics of HSPA8. Cytosolic HSPA8 binds with LAMP2a multimers in the lysosomal membrane. This triggers the disassembly of multimeric complexes into monomeric units (Bandyopadhyay U et al. 2008). Experiments confirming this event were performed in rats.
Where:
  HSPA8:LAMP2a multimers = complex of HSPA8(2-646), LAMP2a:HSP90
  LAMP2a:HSP90 = complex of HSP90AA1, HSP90AB1, LAMP2
  HSP90AA1, HSP90AB1 = any of HSP90AA1(1-732), HSP90AB1(1-724)
Evidence (PubMed): 18644871
Next: step 7

Reaction 7: HSPA8 dissociates from LAMP2a
Equation: HSPA8:LAMP2a multimers [lysosomal membrane] => HSPA8(2-646) [cytosol] + LAMP2a:HSP90 [lysosomal membrane]
Intracellular proteins are targeted for proteolytic degradation in lysosome with the aid of chaperones. Heat shock cognate 71 kDa protein (HSPA8) transports substrates from the cytosol to the lysosomal membrane where it binds to Lysosome-associated membrane glycoprotein 2 (LAMP2a). Subsequently, LAMP2a forms a multimeric complex and transfers the substrate into the lumen. The stability of this complex is regulated by the dynamics of HSPA8. Cytosolic HSPA8 binds with LAMP2a multimers in the lysosomal membrane and triggers their disassembly into monomeric units (Bandyopadhyay U et al. 2008). HSPA8 dissociates from LAMP2a to make it available for further substrate autophagy. Experiments related to this event were performed in rats.
Evidence (PubMed): 18644871
Next: step 8, step 17, step 5
Leads on, in another pathway, to: PLINs bind HSPA8 (in Lipophagy)

Reaction 8: HSP90 dissociates from LAMP2a
Equation: LAMP2a:HSP90 [lysosomal membrane] => HSP90AA1, HSP90AB1 [lysosomal lumen] + LAMP2 [lysosomal membrane]
Intracellular proteins are targeted for proteolytic degradation in lysosome with the aid of chaperones. Heat shock cognate 71 kDa protein (HSPA8) transports substrates from the cytosol to the lysosomal membrane where it binds to Lysosome-associated membrane glycoprotein 2 (LAMP2a). Subsequently, LAMP2a forms a multimeric complex and transfers the substrate into the lumen. The stability of this complex is regulated by the dynamics of Heat shock protein HSP 90 (HSP90) and HSPA8 (Bandyopadhyay U et al. 2008). HSPA8 and HSP90 dissociate from LAMP2a to make it available for further substrate autophagy. Experiments related to this event were performed in rats.
Evidence (PubMed): 18644871
Next: step 9, step 15

Reaction 9: Substrate:LAMP2a binds HSP90
Equation: Substrate:LAMP2a [lysosomal membrane] + HSP90AA1, HSP90AB1 [lysosomal lumen] => Substrate:LAMP2a:HSP90 [lysosomal membrane]
Heat shock cognate 71 kDa protein (HSPA8) translocates substrates from cytosol to lysosomal membrane where it binds to Lysosome-associated membrane glycoprotein 2 (LAMP2a). HSPA8 is then released from this complex. Subsequently, Heat shock protein HSP 90 binds to the lysosomal luminal end of LAMP2a (Bandyopadhyay U et al. 2008). This facilitates the multimerization of LAMP2a and internalization of substrate into the lumen. Experiments confirming this binding were performed on rat models.
Where:
  Substrate:LAMP2a = complex of LAMP2, Substrates for chaperone mediated autophagy
  Substrates for chaperone mediated autophagy = any of HBB, RNASE1, Phosphorylated PLINs from lipid droplet surface, Poly-vimentin:PolyUb-Misfolded Proteins:HDAC6
  Phosphorylated PLINs from lipid droplet surface = any of p-PLIN2, p-PLIN3
  p-PLIN2: with phosphorylated residue
  p-PLIN3: with phosphorylated residue
  Poly-vimentin:PolyUb-Misfolded Proteins:HDAC6 = complex of Poly-vimentin, PolyUb-Misfolded Proteins:HDAC6
  PolyUb-Misfolded Proteins:HDAC6 = complex of PolyUb-Misfolded Proteins, HDAC6
  PolyUb-Misfolded Proteins = any of PolyUb-Misfolded cilia proteins, PolyUb-misfolded nascent CFTR, PolyUb-L166P PARK7
  PolyUb-Misfolded cilia proteins = any of PolyUb-Misfolded ARL13B, PolyUb-Misfolded CETN1, PolyUb-Misfolded IFT88, PolyUb-Misfolded PCNT
  PolyUb-Misfolded ARL13B: with ubiquitinylated lysine
  PolyUb-Misfolded CETN1: with ubiquitinylated lysine
  PolyUb-Misfolded IFT88: with ubiquitinylated lysine
  PolyUb-Misfolded PCNT: with ubiquitinylated lysine
  PolyUb-misfolded nascent CFTR = complex of misfolded CFTR, ubiquitin
  ubiquitin = any of RPS27A(1-76), UBA52(1-76), UBB(1-76), UBB(77-152), UBB(153-228), UBC(1-76), UBC(77-152), UBC(153-228), UBC(229-304), UBC(305-380), UBC(381-456), UBC(457-532), UBC(533-608), UBC(609-684)
  PolyUb-L166P PARK7: with ubiquitinylated lysine
  Substrate:LAMP2a:HSP90 = complex of Substrate:LAMP2a, HSP90AA1, HSP90AB1
Evidence (PubMed): 29626215, 18644871
Next: step 10

Reaction 10: Substrate:LAMP2a:HSP90 polymerizes
Equation: Substrate:LAMP2a:HSP90 => LAMP2a multimer complex
Location: lysosomal membrane
Intracellular proteins are targeted for proteolytic degradation in the lysosome with the aid of chaperones. Heat shock cognate 71 kDa protein (HSPA8) acts as the constitutive chaperone that binds KFERQ-domain containing substrates in the cytosol. Consequently, the Hspa8:Substrate complex translocates from cytosol to lysosomal membrane where it binds to Lysosome-associated membrane glycoprotein 2 (LAMP2a). Subsequently, HSPA8 is released and Heat shock protein HSP 90 binds to the lysosomal luminal end of LAMP2a. Binding of HSP90 stabilizes LAMP2 to multimerize into a 700 kDa complex (Bandyopadhyay U et al. 2008). This facilitates the internalization of substrate into the lumen. Experiments confirming this binding were performed on rat models.
Evidence (PubMed): 20797626, 18644871
Next: step 11

Reaction 11: GFAP binds LAMP2a multimer
Equation: LAMP2a multimer complex + GFAP => LAMP2a multimer complex:GFAP
Location: lysosomal membrane
Intracellular proteins are targeted for proteolytic degradation in the lysosome with the aid of chaperones. Heat shock cognate 71 kDa protein (HSPA8) acts as the constitutive chaperone that binds KFERQ-domain containing substrates in the cytosol. Consequently, the HSPA8:Substrate complex translocates from cytosol to lysosomal membrane where it binds to Lysosome-associated membrane glycoprotein 2 (LAMP2a). Subsequently, HSPA8 is released and Heat shock protein HSP 90 binds to the lysosomal luminal end of LAMP2a. This LAMP2a complex then multimerizes into a 700 kDa entity and is stabilized by the binding of Glial fibrillary acidic protein (GFAP) (Bandyopadhyay U et al. 2010). Subsequently, the substrate is unfolded and internalized into the lumen. Experiments confirming this binding were performed on rat models.
Evidence (PubMed): 20797626, 21282471
Next: step 12

Reaction 12: Unfolded substrate in LAMP2a multimeric complex binds HSPA8
Equation: HSPA8(1-646) [lysosomal lumen] + LAMP2a multimer complex:GFAP [lysosomal membrane] => HSPA8:LAMP2a multimeric complex [lysosomal membrane]
Intracellular proteins are targeted for proteolytic degradation in the lysosome with the aid of chaperones. Heat shock cognate 71 kDa protein (HSPA8) acts as the constitutive chaperone that binds a KFERQ-domain containing substrate in the cytosol and translocates to lysosomal membrane where it binds to Lysosome-associated membrane glycoprotein 2 (LAMP2a). Subsequently, Hspa8 is released and Heat shock protein HSP90 binds to the lysosomal luminal end of LAMP2a. The LAMP2a complex then multimerizes and stabilizes. Now, the substrate unfolds and binds to HSPA8 in the lysosomal lumen (Agarraberes FA et al. 1997, Cuervo AM et al. 1997). Subsequently, the substrate is internalized and degraded in the lumen. Experiments confirming this interaction were performed in rats.
Where:
  HSPA8:LAMP2a multimeric complex = complex of HSPA8(1-646), LAMP2a multimer complex:GFAP
Evidence (PubMed): 9038169, 9151685
Next: step 13

Reaction 13: HSPA8 transports unfolded substrate to lysosomal lumen for degradation
Equation: HSPA8:LAMP2a multimeric complex => HSPA8:LAMP2a multimeric complex
Location: lysosomal membrane
Heat shock cognate 71 kDa protein (HSPA8) translocates substrates from the cytosol to the lysosomal membrane. Subsequently, the substrate unfolds and binds to HSPA8 in the lysosomal lumen. HSPA8 facilitates the transport of the unfolded substrate to the lumen where it is then degraded (Agarraberes FA et al. 1997, Cuervo AM et al. 1997).
Evidence (PubMed): 9038169, 9151685
Next: step 14

Reaction 14: HSPA8:Substrate dissociates from LAMP2a multimer
Equation: HSPA8:LAMP2a multimeric complex [lysosomal membrane] => LAMP2a multimer complex:GFAP [lysosomal membrane] + HSPA8:Substrates for CMA [lysosomal lumen]
Heat shock cognate 71 kDa protein (HSPA8) translocates substrates from the cytosol to the lysosomal membrane where it binds to Lysosome-associated membrane glycoprotein 2 (LAMP2a). The LAMP2a complex then multimerizes and stabilizes. Subsequently, the substrate unfolds and translocates to the lumen. The substrate bound HSPA8 then dissociates from LAMP2a multimer (Agarraberes FA et al. 1997, Cuervo AM et al. 1997). The function of LAMP2a multimer is now complete and starts to disassemble.
Where:
  HSPA8:Substrates for CMA = complex of Substrates for chaperone mediated autophagy, HSPA8(1-646)
Evidence (PubMed): 9038169, 9151685
Next: step 3

Reaction 15: HSPA8:Substrate binds LAMP2a
Equation: LAMP2 [lysosomal membrane] + HSPA8 bound autophagic substrates [cytosol] => HSPA8:Substrate:LAMP2a [lysosomal membrane]
Intracellular proteins are targeted for proteolytic degradation in lysosome with the aid of chaperones. Heat shock cognate 71 kDa protein (HSPA8) acts as the constitutive chaperone that binds substrates in the cytosol. Consequently, the Hspa8:Substrate complex translocates from cytosol to lysosomal membrane where it binds to Lysosome-associated membrane glycoprotein 2 (LAMP2a) (Cuervo AM and Dice JF. 1996). Four positively charged amino acids in the cytosolic tail of the LAMP2a isoform is known to regulate the binding mechanism (Cuervo AM and Dice JF. 2000). Experiments confirming this binding were performed on rat models.
Where:
  HSPA8 bound autophagic substrates = complex of Substrates for chaperone mediated autophagy, HSPA8(2-646)
  HSPA8:Substrate:LAMP2a = complex of LAMP2, HSPA8 bound autophagic substrates
Evidence (PubMed): 11082038, 8662539
Next: step 16

Reaction 16: HSPA8 dissociates from LAMP2A-bound substrate
Equation: HSPA8:Substrate:LAMP2a [lysosomal membrane] => Substrate:LAMP2a [lysosomal membrane] + HSPA8(2-646) [cytosol]
Intracellular proteins are targeted for proteolytic degradation in lysosome with the aid of chaperones. Heat shock cognate 71 kDa protein (HSPA8) acts as the constitutive chaperone that binds KFERQ-domain containing substrates in the cytosol. Consequently, the Hspa8:Substrate complex translocates from the cytosol to the lysosomal membrane where it binds to Lysosome-associated membrane glycoprotein 2 (LAMP2a). Post-binding, HSPA8 is released from the complex to allow multimerization of LAMP2a and internalization of the substrate (Bandyopadhyay U et al. 2008). Experiments confirming this binding were performed on rat models.
Evidence (PubMed): 29626215, 18644871
Next: step 17, step 5, step 9
Leads on, in another pathway, to: PLINs bind HSPA8 (in Lipophagy)

Reaction 17: HSPA8 binds substrate
Equation: Substrates for chaperone mediated autophagy + HSPA8(2-646) => HSPA8 bound autophagic substrates
Location: cytosol
Intracellular proteins are targeted for proteolytic degradation in the lysosome with the aid of chaperones. Heat shock cognate 71 kDa protein (HSPA8) acts as the constitutive chaperone that binds substrate proteins in the cytosol. HSPA8 recognizes a motif based on the charge of the amino acids (Chiang H et al. 1989, Dice JF et al. 1990). This allows the motif to have multiple sequence possibilities and also create a motif through post-translational modifications such as phosphorylation and acetylation. Once bound with HSPA8, the substrates are targeted to the lysosome or endosome.
Evidence (PubMed): 25961502, 2799391, 2204156
Follows, from another pathway: Aggresome dissociates from dynein and microtubule (in Aggrephagy); p-PLINs translocate from lipid droplet surface to cytosol (in Lipophagy)
Next: step 15
Leads on, in another pathway, to: HSPA8:substrate binds late endosomal phospholipids (in Late endosomal microautophagy)

Reaction 18: EEF1A1 binds GTP
Equation: GTP [cytosol] + EEF1A1 [lysosomal membrane] => EEF1A1:GTP [lysosomal membrane]
Intracellular proteins are targeted for proteolytic degradation in lysosome with the aid of chaperones. Heat shock cognate 71 kDa protein (HSPA8) transports substrates from the cytosol to the lysosomal membrane where it binds to Lysosome-associated membrane glycoprotein 2 (LAMP2a). Subsequently, LAMP2a forms a multimeric complex stabilized with the aid of HSP90 and glial fibrillary acidic protein (GFAP). This multimer allows the transfer of substrate into the lumen. The stability of this complex is regulated by the dynamics of GFAP and elongation factor 1α (EEF1A1). During autophagy, a phosphorylated version of GFAP remains bound to EEF1A1. When GTP becomes available, Eef1a1 dissociates from GFAP and binds with GTP in the cytosol (Bandyopadhyay U et al. 2010). Experiments confirming this binding were performed in rats.
Where:
  EEF1A1:GTP = complex of GTP, EEF1A1
Evidence (PubMed): 20797626
Next: step 19

Reaction 19: EEF1A1:GTP translocates from lysosomal membrane to cytosol
Equation: EEF1A1:GTP [lysosomal membrane] => EEF1A1:GTP [cytosol]
Intracellular proteins are targeted for proteolytic degradation in lysosome with the aid of chaperones. Heat shock cognate 71 kDa protein (HSPA8) transports substrates from the cytosol to the lysosomal membrane where it binds to Lysosome-associated membrane glycoprotein 2 (LAMP2a). Subsequently, LAMP2a forms a multimeric complex stabilized with the aid of HSP90 and glial fibrillary acidic protein (GFAP). This multimer allows the transfer of substrate into the lumen. The stability of this complex is regulated by the dynamics of GFAP and elongation factor 1α (EEF1A1). During autophagy, a phosphorylated version of GFAP remains bound to EEF1A1. When GTP becomes available, EEF1A1 dissociates from GFAP and binds with GTP in the cytosol. Subsequently, EEF1A1 is translocated from lysosomal membrane to cytosol (Bandyopadhyay U et al. 2010). Experiments confirming this binding were performed in rats.
Evidence (PubMed): 20797626

Participating genes (21): ARL13B, CETN1, CFTR, EEF1A1, GFAP, HBB, HDAC6, HSP90AA1, HSP90AB1, HSPA8, IFT88, LAMP2, PARK7, PCNT, PLIN2, PLIN3, RNASE1, RPS27A, UBA52, UBB, UBC